L-tryptophan biosynthesis in Acetivibrio thermocellus (strain ATCC 27405 / DSM 1237 / JCM 9322 / NBRC 103400 / NCIMB 10682 / NRRL B-4536 / VPI 7372) (Clostridium thermocellum)

Class: Amino-acid biosynthesis

Sub-pathway: L-tryptophan from chorismate
Step 2 of 5: Anthranilate phosphoribosyltransferase, gene trpD (Cthe_0873), UniProt A3DDS8, EC 2.4.2.18
  N-(5-phospho-beta-D-ribosyl)anthranilate + diphosphate = 5-phospho-alpha-D-ribose 1-diphosphate + anthranilate [RHEA:11768]
  Cofactors: Mg(2+)
  Function: Catalyzes the transfer of the phosphoribosyl group of 5-phosphorylribose-1-pyrophosphate (PRPP) to anthranilate to yield N-(5'-phosphoribosyl)-anthranilate (PRA).
  Evidence for the pathway: by sequence model
Step 3 of 5: N-(5'-phosphoribosyl)anthranilate isomerase, gene trpF (Cthe_0871), UniProt A3DDS6, EC 5.3.1.24
  N-(5-phospho-beta-D-ribosyl)anthranilate = 1-(2-carboxyphenylamino)-1-deoxy-D-ribulose 5-phosphate [RHEA:21540]
  Evidence for the pathway: by sequence model
Step 4 of 5: Indole-3-glycerol phosphate synthase, gene trpC (Cthe_0872), UniProt A3DDS7, EC 4.1.1.48
  1-(2-carboxyphenylamino)-1-deoxy-D-ribulose 5-phosphate + H(+) = (1S,2R)-1-C-(indol-3-yl)glycerol 3-phosphate + CO2 + H2O [RHEA:23476]
  Evidence for the pathway: by sequence model
